tabersonine 16-hydroxylase
EC 1.14.14.103
Class: Oxidoreductases > Acting on paired donors, with incorporation or reduction of molecular oxygen > With reduced flavin or flavoprotein as one donor, and incorporation of one atom of oxygen into the other donor
Systematic name: tabersonine,[reduced NADPH---hemoprotein reductase]:oxygen oxidoreductase (16-hydroxylating)
Also called: tabersonine-11-hydroxylase; T11H; CYP71D12 (gene name)

## Reaction
tabersonine + [reduced NADPH---hemoprotein reductase] + O2 = 16-hydroxytabersonine + [oxidized NADPH---hemoprotein reductase] + H2O

## Reactions in KEGG
Tabersonine + [Reduced NADPH---hemoprotein reductase] + Oxygen <=> 16-Hydroxytabersonine + [Oxidized NADPH---hemoprotein reductase] + H2O (R05855)

## Substrates
tabersonine; [reduced NADPH---hemoprotein reductase]; O2

## Products
16-hydroxytabersonine; [oxidized NADPH---hemoprotein reductase]; H2O

## Pathways
Indole alkaloid biosynthesis (map00901)
Metabolic pathways (map01100)
Biosynthesis of secondary metabolites (map01110)

## Comment
A cytochrome P-450 (heme-thiolate) protein from the plant Madagascar periwinkle (Catharanthus roseus).

## Orthologs
tabersonine 16-hydroxylase (CYP71D12, K12696)

## History
EC 1.14.14.103 created 2002 as EC 1.14.13.73, transferred 2018 to EC 1.14.14.103

## References
St-Pierre B and De Luca V. A Cytochrome P-450 Monooxygenase Catalyzes the First Step in the Conversion of Tabersonine to Vindoline in Catharanthus roseus. Plant Physiol 109:131-139 (1995) PMID:12228585
Besseau S et al. A pair of tabersonine 16-hydroxylases initiates the synthesis of vindoline in an  organ-dependent manner in Catharanthus roseus. Plant Physiol 163:1792-803 (2013) PMID:24108213
